Dync1i1 (dynein cytoplasmic 1 intermediate chain 1)
Rattus norvegicus, PhosphoSitePlus regulatory sites

Protein type: Microtubule-binding; Motility/polarity/chemotaxis; Motor
UniProt: Q63100

Modified sites with a known effect (1):
- S100 phosphorylation: PTPMSPSsKSVSTPS | function: molecular association, regulation | process: cytoskeletal reorganization | protein binding: dynactin 1 (disrupted) | PMID 11340075; 19061245
